Pathway: protein lipoylation via endogenous pathway
Organism: Actinobacillus pleuropneumoniae serotype 7 (strain AP76)

Class: Protein modification

Sub-pathway: protein N(6)-(lipoyl)lysine from octanoyl-[acyl-carrier-protein]
Step 1 of 2: Octanoyltransferase, gene lipB (APP7_1656), UniProt B3H2J1, EC 2.3.1.181
  octanoyl-[ACP] + L-lysyl-[protein] = N(6)-octanoyl-L-lysyl-[protein] + holo-[ACP] + H(+) [RHEA:17665]
  Location: Cytoplasm
  Evidence for the pathway: by sequence model
Step 2 of 2: Lipoyl synthase, gene lipA (APP7_1655), UniProt B3H2J0, EC 2.8.1.8
  [[Fe-S] cluster scaffold protein carrying a second [4Fe-4S](2+) cluster] + N(6)-octanoyl-L-lysyl-[protein] + 2 oxidized [2Fe-2S]-[ferredoxin] + 2 S-adenosyl-L-methionine + 4 H(+) = [[Fe-S] cluster scaffold protein] + N(6)-[(R)-dihydrolipoyl]-L-lysyl-[protein] + 4 Fe(3+) + 2 hydrogen sulfide + 2 5'-deoxyadenosine + 2 L-methionine + 2 reduced [2Fe-2S]-[ferredoxin] [RHEA:16585]
  Cofactors: [4Fe-4S] cluster
  Location: Cytoplasm
  Function: Catalyzes the radical-mediated insertion of two sulfur atoms into the C-6 and C-8 positions of the octanoyl moiety bound to the lipoyl domains of lipoate-dependent enzymes, thereby converting the octanoylated domains into lipoylated derivatives.
  Evidence for the pathway: by sequence model
